Type: protein
Organism: Homo sapiens

Targets:
- [this protein] up-regulates the activity of Urogenital_tract (phenotype) (indirect). PMID 8575306
- [this protein] is a component of [this protein]/TLE4 (complex). PMID 16631587
- [this protein] increases the expression of WT1 by transcriptional regulation. PMID 16631587

Regulator: PAX2
Identifier: Q02962
Protein name: Paired box protein Pax-2